MNXR139240: anhydrotetracycline,NADPH:oxygen oxidoreductase (6-hydroxylating)

Reaction: H(+) (MNXM1) + anhydrotetracycline (MNXM3914) + O2 (MNXM735438) + NADPH (MNXM738702) = 5a,11a-dehydrotetracycline (MNXM2907) + NADP(+) (MNXM5) + H2O (WATER)
Mass and charge balanced.
EC numbers: 1.14.13.38 (anhydrotetracycline 6-monooxygenase)

The same reaction in each source database:
- KEGG R04060 (anhydrotetracycline,NADPH:oxygen oxidoreductase (6-hydroxylating)): Anhydrotetracycline + Oxygen + NADPH + H+ <=> 5a,11a-Dehydrotetracycline + NADP+ + H2O
- MetaCyc ANHYDROTETRACYCLINE-MONOOXYGENASE-RXN: anhydrotetracycline + dioxygen + NADPH + H+ => 5a,11a-dehydrotetracycline + H2O + NADP+
- Rhea 11976: anhydrotetracycline + NADPH + O2 + H(+) = 5a,11a-dehydrotetracycline + NADP(+) + H2O
- ModelSEED rxn02851 (anhydrotetracycline,NADPH:oxygen oxidoreductase (6-hydroxylating); ATC oxygenase; R04060; anhydrotetracycline monooxygenase; anhydrotetracycline oxygenase): NADPH + O2 + H+ + Anhydrotetracycline = H2O + NADP + 12-Dehydrotetracycline
